SRGAP3: pathway-derived functional interactions
Reactome functional interaction network. Organism: Homo sapiens.

- SRGAP3 acts on [catalysis] CDC42, RAC1.
- SRGAP3 is functionally linked, without direction, to [same complex, shared input] ROBO1, SLIT2.